CLIP1 (CAP-GLY domain containing linker protein 1)
Signalling relations curated in SPIKE. Organism: Homo sapiens.

- Upstream: ATR regulates (effect not stated) CLIP1 by phosphorylation. Stokes et al (Comb Lab) [Stokes 2007, PMID 18077418]
- Interacts with: MAPRE1 [PMID 16455083]; TUBA4A [PMID 16455083]; DCTN1 [PMID 16362039]